Cellular model of insulin and leptin signaling in Kiss1ARH neurons
Arcuate Kisspeptin Neurons Coordinate Reproductive Activities with Metabolism. Oline K. Rønnekleiv, et al. Semin Reprod Med. ;37(3):131-140. PMC7159845, Fig. 3

A cellular model of insulin and leptin signaling in Kiss1ARH neurons. Insulin signals via IRS-PI3K to activate canonical transient receptor potential 5 (TRPC5) channels in Kiss1ARH neurons, which generates a robust inward cationic current to depolarize Kiss1ARH neurons and increase their excitability. Similarly, leptin binding to its receptor (LRb) triggers the recruitment of the tyrosine kinase Janus Kinase (Jak) 2, leading to the activation of the Jak/signal transducer and activator of transcription (STAT) 3 signaling pathway and simultaneous activation of PI3K, which also opens TRPC5 channels., PI3K(p85/p110) will also accelerate the insertion of TRPC5 channels into the plasma membrane. DAG, diacylglycerol; IP3R, inositol triphosphate receptor; IRS, insulin receptor substrate; Jak2, Janus kinase 2; pAKT, phospho-Akt; PDK1, 3-phosphoinositide-dependent kinase 1; PIP2, phosphatidylinositol 4,5-bisphosphate; PIP3, phosphatidylinositol 3,4,5-triphosphate; PLCγ1, phospholipase Cγ1.

Text mining of the figure suggests these Homo sapiens genes: TRPC5, JAK2, KISS1, PDK1
